Candidate Homo sapiens genes, from OCR of the figure and alias matching: NAPRT, NMNAT1, NMNAT3, NMNAT2, NAMPT
Candidate Mus musculus genes, from OCR of the figure and alias matching: Naprt, Nmnat1, Nmnat3, Nmnat2, Nampt

Caption: Regulation of the nicotinamide adenine dinucleotide (NAD) metabolism. The figure shows the main synthesis pathways of NAD including the de novo synthesis via the kynurenine pathway or from nicotinic acid and the salvage pathways.
Paper: Clinical Evidence for Targeting NAD Therapeutically. Dina Radenkovic, et al. Pharmaceuticals (Basel). 2020 Sep;13(9):247. PMC7558103, F1
Pathway figure: The nicotinamide adenine dinucleotide (NAD) metabolism
